Enzyme: capreomycidine synthase
EC 4.2.1.145
Class: Lyases > Carbon-oxygen lyases > Hydro-lyases
Systematic name: (2S,3S)-3-hydroxyarginine hydro-lyase (cyclizing, (2S,3R)-capreomycidine-forming)
Also called: VioD (ambiguous)

Reaction:
(2S,3S)-3-hydroxyarginine = (2S,3R)-capreomycidine + H2O

Reactions in KEGG:
beta-Hydroxyarginine <=> L-Capreomycidine + H2O (R09364)

Substrates:
(2S,3S)-3-hydroxyarginine

Products:
(2S,3R)-capreomycidine; H2O

Comment:
A pyridoxal 5'-phosphate protein. The enzyme is involved in the biosynthesis of the cyclic pentapeptide antibiotic viomycin.

Orthologs:
capreomycidine synthase (vioD, K20615)

History:
EC 4.2.1.145 created 2013

References:
Yin X et al. Formation of the nonproteinogenic amino acid 2S,3R-capreomycidine by VioD from the viomycin biosynthesis pathway. Chembiochem 5:1278-81 (2004) PMID:15368581
Ju J et al. Conversion of (2S)-arginine to (2S,3R)-capreomycidine by VioC and VioD from the viomycin biosynthetic pathway of Streptomyces sp. strain ATCC11861. Chembiochem 5:1281-5 (2004) PMID:15368582
